Signalling pathways for EGF activation of c-jun
Epidermal Growth Factor Induction of the c-jun Promoter  by a Rac Pathway. Nicole Clarke, et al. Mol Cell Biol. 1998 Feb;18(2):1065-1073. PMC108819, F8

Model of signalling pathways for EGF activation of c-jun. Components for signalling pathways to the c-jun promoter and for phosphorylation of c-Jun protein are shown and are described in the text. The pathway for induction of the c-jun promoter downstream of MEKK is unknown and may involve JNK and/or a separate pathway as indicated by the question marks. Two arrows between components indicate that the activation of the protein is not direct.

Candidate Homo sapiens genes, from OCR of the figure and alias matching: EGF, GRB2, ATF1, MEF2D
